Arsenate Detoxification

ModelSEED biochemistry holds 25 reactions in this class.

Broader classes: Detoxification

Pathways whose reactions all fall in this class (5):
- arsenate detoxification I (glutaredoxin) (11 reactions)
- arsenate detoxification II (glutaredoxin) (1 reactions)
- arsenate detoxification III (mycothiol) (8 reactions)
- arsenite oxidation I (respiratory) (4 reactions)
- arsenite oxidation II (respiratory) (2 reactions)